# (S)-benzoin:NADP+ oxidoreductase
KEGG reaction R09932

[Equation]
(S)-Benzoin + NADP+ <=> Benzil + NADPH + H+

[Compounds]
NADPH (C00005, C21H30N7O17P3)
NADP+ (C00006, C21H29N7O17P3)
H+ (C00080, H)
Benzil (C20226, C14H10O2)
(S)-Benzoin (C20227, C14H12O2)

[Substrate-product pairs]
NADPH / NADP+ (RC00001)
Benzil / (S)-Benzoin (RC02730)

[Enzymes]
benzil reductase [(S)-benzoin forming] (EC 1.1.1.320)

[Cross-references]
RHEA: 25971
